MYO7A (myosin VIIA)
Signalling relations curated in SPIKE. Organism: Homo sapiens.

- Member of: Myo (family)
- Upstream: PCDH15 activates (+) MYO7A by physical interaction [Senften 2006, PMID 16481439]
- Downstream: MYO7A activates (+) PCDH15 by physical interaction [Senften 2006, PMID 16481439]
- Interacts with: PCDH15 [PMID 16481439]; CAMK2A (IP) [PMID 11171103]; USH2A (Y2H) [PMID 16301217, 17567809]; CLRN1 (IP) [PMID 12080385]; VEZT [PMID 11080149]; WHRN [PMID 15590698]; ACTA1 (IP) [PMID 18160714]; ADGRV1 (Y2H) [PMID 17567809]; USH1G [PMID 15590703]; USH1C (IP) [PMID 16713569, 17567809]; MAP2 (IP) [PMID 11171103]